Source: MetaCyc pathway diagram

Processes:
1. spermidine + NAD+ => dehydrospermidine + H+ + NADH
2. dehydrospermidine + a [deoxyhypusine synthase]-L-lysine => a [deoxyhypusine synthase]-N-(4-aminobutylidene)-lysine + propane-1,3-diamine
3. a [deoxyhypusine synthase]-N-(4-aminobutylidene)-lysine + an [eIF5A-precursor]-lysine => an [eIF5A-precursor]-N-(4-aminobutylidene)-lysine + a [deoxyhypusine synthase]-L-lysine + H+
4. NADH + H+ + an [eIF5A-precursor]-N-(4-aminobutylidene)-lysine => an [eIF5A-precursor]-deoxyhypusine + NAD+
5. A(H2) + O2 + an [eIF5A-precursor]-deoxyhypusine => an [eIF5A]-hypusine + A + H2O
   catalysed by: deoxyhypusine hydroxylase

This is the pathway hypusine biosynthesis

Identifier: PWY-5905
